Reactions of EC class 2.6.99 outside named pathways (BKMS-react)

- dATP(dGTP)-DNA purinetransferase (EC 2.6.99.1): dATP + Depurinated DNA <=> Deoxyribose triphosphate + DNA adenine
   note: natural substrates, nucleotide
   ids: KEGG R03904
- dATP(dGTP)-DNA purinetransferase (EC 2.6.99.1): dGTP + Depurinated DNA <=> Deoxyribose triphosphate + DNA containing guanine
   note: natural substrates, generic, nucleotide
   ids: KEGG R07278
- dATP(dGTP)-DNA purinetransferase (EC 2.6.99.1): dATP + apurinic site within DNA = deoxyribose triphosphate + adenine in DNA
   note: natural substrates, nucleotide
   ids: MetaCyc DATPDGTP--DNA-PURINE-TRANSFERASE-RXN
- dATP(dGTP)-DNA purinetransferase (EC 2.6.99.1): dGTP + apurinic site within DNA = deoxyribose triphosphate + guanine in DNA
   note: natural substrates, nucleotide
   ids: MetaCyc RXN-7910
- dATP(dGTP)-DNA purinetransferase (EC 2.6.99.1): dATP + depurinated DNA = deoxyribose triphosphate + DNA
   note: natural substrates, nucleotide
   ids: BRENDA BR47712